E 4031
Cavia porcellus, Comparative Toxicogenomics Database, MeSH C063968

E 4031 results in decreased activity of protein:
- KCNH2 (PMID 14975710)
